SynGO synapse annotation of Sorcs3
Organism: Mus musculus
Type: Gene Ontology causal activity model
Rationale: Figure 4: "Long-term depression is impaired in SORCS3-deficient mice" - "the synaptic activation of NMDA receptors triggers the induction of LTD [19,21]. As shown in Figure 4A and B, NMDA receptor-dependent-LTD was absent in hippocampal slices from Sorcs3-/- animals. Another form of LTD is mGluR-dependent whereby synaptic activation of metabotropic glutamate receptors triggers LTD [19,22]. Remarkably, mGluR-dependent LTD was also lost in SORCS3-deficient mice (Figure 4C and D)." Fig.9: "SORCS3 interacts with PICK1 and affects its localization at the postsynaptic density" Note: PICK1 is a protein known to be involved in AMPAR internalization. The overall modal is that SORCS3 is present in the postsynapse and via an unknown mechanism modulates AMPAR internalization. Beacuse the mechanism is unclear I have used the general term 'postsynaptic modulation of chemical synaptic transmission (GO:0099170)'.. Experimental description: "Hippocampi of mice were dissected and homogenized in"
Gene products: Sorcs3

Annotated activities:
1. activity of Sorcs3 [cell fractionation, field potential recording, immunodetection assay, knockout, qualitative western immunoblotting: PMID 24069373]
   part of: postsynaptic modulation of chemical synaptic transmission (occurs in glutamatergic synapse (part of hippocampal formation)) [PMID 24069373]